Organism: Influenza B virus (STRAIN B/MEMPHIS/6/86)
EC: 3.2.1.18
Specific function: Catalyzes the removal of terminal sialic acid residues from viral and cellular glycoconjugates. Cleaves off the terminal sialic acids on the glycosylated HA during virus budding to facilitate virus release. Additionally helps virus spread through the circulation by further removing sialic acids from the cell surface. These cleavages prevent self-aggregation and ensure the efficient spread of the progeny virus from cell to cell. Otherwise, infection would be limited to one round of replication. Described as a receptor-destroying enzyme because it cleaves a terminal sialic acid from the cellular receptors. May facilitate viral invasion of the upper airways by cleaving the sialic acid moieties on the mucin of the airway epithelial cells. Likely to plays a role in the budding process through its association with lipid rafts during intracellular transport. May additionally display a raft-association independent effect on budding. Plays a role in the determination of host range restriction on replication and virulence. Sialidase activity in late endosome/lysosome traffic seems to enhance virus replication.
Domains: Neur (PF00064)

Gene Ontology
Biological process: carbohydrate metabolic process; viral budding from plasma membrane
Cellular component: integral to membrane; host cell plasma membrane; virion membrane
Molecular function: metal ion binding; exo-alpha-(2->3)-sialidase activity; exo-alpha-(2->6)-sialidase activity; exo-alpha-(2->8)-sialidase activity

References
PMID 1695410, PMID 16192481

Protein: Neuraminidase (gene NA, UniProt P67907, HMDBP14261)